Candidate Homo sapiens genes, from OCR of the figure and alias matching: SMAD7, SMAD4, SMAD9, TGFBR1, SMAD6, SMAD1, S1PR2, SMAD5, MBTPS1, SPHK1, TGFB1, TGFBR3, SMAD2, TGFBR2, SMAD3

Caption: Cross talk between the SphKs-S1P-S1PRs axis and the TGF-β1signaling pathway in fibrosis. Sphingosine kinase 1 (SphK1) converts sphingosine (Sph) to sphingosine 1 phosphate (S1P), which is exported out of the cell by a number of transporters including the ATP-binding cassette (ABC) transporters. (1) S1P binds to its receptors S1PR2 and S1PR3 to activate Smad complex signaling. (2) The TGF-β1/Smad pathway stimulates the expression of SphK1 to activate the SphKs-S1P-S1PRs axis. (3) S1P gradient guides the infiltration of immune cells, such as macrophages and lymphocytes, which leads to the increased secretion of TGF-β1. Thus, interactions between the SphKs/S1P/S1PRs axis (shown in blue) and TGF-β1signaling may form a vicious cycle to amplify the fibrogenesis in CKDs. Interruption of this cycle using modulators of this axis represents a potential therapeutic strategy for treatment or prevention of CKD.
Paper: Sphingosine-1-phosphate pathway in renal fibrosis. Xiwen Zhang, et al. Am J Physiol Renal Physiol. 2018 Oct 1;315(4):F752-F756. PMC6230725, Fig. 1
Pathway figure: Cross talk between the SphKs-S1P-S1PRs axis and the TGFB1signaling pathway in fibrosis
